Early T-Cell Precursor ALL and Beyond: Immature and Ambiguous Lineage T-ALL Subsets
Early T-Cell Precursor ALL and Beyond: Immature and Ambiguous Lineage T-ALL Subsets. Eulàlia Genescà, et al. Cancers (Basel). 2022 Apr;14(8):1873. PMC9030030, F3

Schematic representation of the possible inhibitory points in the FLT3 signaling pathway. Type II FLT3 inhibitors such as sorafenib act in the inactivated FLT3 receptor (represented as an FLT3 monomer). Active FLT3 transduces signaling through (1) the Ras/Raf/MEK/ERK pathway, which, in turn, can be inhibited by pan- or specific MEK inhibitors; (2) the PIK3/Akt/mTOR pathway, which is also inactivated by specific mTOR inhibitors; and (3) JAK/STAT signaling, which might also be inhibited by the specific JAK1/2 inhibitor ruxolitinib. In addition, venetoclax can block the anti-apoptotic signaling effects of Bcl-2. MEK, mTOR, JAK, and Bcl-2 inhibitors can also be used in any T-ALL cases showing activation of the target proteins. TMD: transmembrane domain; ICD: intracellular domain; TKID-I and II: tyrosine kinase domain I and II; Sor: sorafenib; Rux: ruxolitinib; Ven: venetoclax. Created with BioRender.com, accessed on 16 February 2022.

Automatic matches of the figure's words to Homo sapiens gene names (unchecked): FLT3, JAK1, MTOR, BAD
Automatic matches of the figure's words to Mus musculus gene names (unchecked): Flt3, Stat3, Jak1, Mtor, Myc, ras, Bad
